Orcinol: biotransformation pathway (enviPath, EAWAG-BBD)

Benzene compounds with dihydroxylated rings, e.g. catechol (1,2-benzenediol) and hydroquinone (1,4-benzenediol), are important intermediates in bacterial catabolism of aromatic compounds. The bacterial catabolism of orcinol (5-methyl-1,3-benzenediol) can be used as a model for the metabolism of other members of the resorcinol (1,3-benzenediol) compound family. This family includes many commercially-important compounds; for example, 4-hexylresorcinol is used medicinally as a topical antiseptic. This pathway is based on [http://www.ncbi.nlm.nih.gov/pubmed/1254564|Chapman and Ribbons (1976)].

Transformation steps:
1. Orcinol (CC1=CC(=CC(=C1)O)O) => 2,3,5-Trihydroxytoluene (CC1=C(C(=CC(=C1)O)O)O); rule bt0064-3707 SMIRKS [H:10][#8:9]-[c:4]1[c;R1:5][c;R1:6][c:1]([H])[c;R1:7][c;R1:8]1>>[H:10][#8:9]-[c:4]1[c;R1:5][c;R1:6][c:1](-[#8])[c;R1:7][c;R1:8]1
2. 2,3,5-Trihydroxytoluene (CC1=C(C(=CC(=C1)O)O)O) => 2,4,6-Trioxoheptanoate (CC(=O)CC(=O)CC(=O)C(=O)[O-])
3. 2,4,6-Trioxoheptanoate (CC(=O)CC(=O)CC(=O)C(=O)[O-]) => Acetylpyruvate (CC(=O)CC(=O)C(=O)[O-])
4. Acetylpyruvate (CC(=O)CC(=O)C(=O)[O-]) => Pyruvate (CC(=O)C(=O)[O-]); rule bt0352-4297.2 SMIRKS [#8:4]=[#6;D3,D4H1;R0:1](-[#6:2])!@-[#6:3]-[#6:8](=[O:10])-[#6:7](-[#8-:6])=[O:9]>>[#6:3]-[#6:8](=[O:10])-[#6:7](-[#8-:6])=[O:9].[#6:2]-[#6:1](-[#8-])=[O:4]